GW 610742
Homo sapiens, Comparative Toxicogenomics Database, MeSH C503394

GW 610742 results in increased activity of protein:
- PPARD (PMID 17290005)
